# References for The Mitochondrial tRNA Import Complex (M-RIC) Family (Formerly 9.C.8) (TC 2.A.91)

Basu, S., S. Mukherjee, and S. Adhya. (2008). Proton-guided movements of tRNA within the Leishmania mitochondrial RNA import complex. Nucleic Acids Res. 36: 1599-1609.
Bhattacharyya, S.N. and S. Adhya. (2004). tRNA-triggered ATP hydrolysis and generation of membrane potential by the Leishmania mitochondrial tRNA import complex. J. Biol. Chem. 279: 11259-11263.
Chatterjee, S., P. Home, S. Mukherjee, B. Mahata, S. Goswami, G. Dhar, and S. Adhya. (2006). An RNA-binding respiratory component mediates import of type II tRNAs into Leishmania mitochondria. J. Biol. Chem. 281: 25270-25277.
Goswami, S. and S. Adhya. (2006). The α-subunit of Leishmania F1 ATP synthase hydrolyzes ATP in presence of tRNA. J. Biol. Chem. 281: 18914-18917.
Goswami, S., G. Dhar, S. Mukherjee, B. Mahata, S. Chatterjee, P. Home, and S. Adhya. (2006). A bifunctional tRNA import receptor from Leishmania mitochondria. Proc. Natl. Acad. Sci. USA 103: 8354-8359.
Mahata, B., S. Mukherjee, S. Mishra, A. Bandyopadhyay, and S. Adhya. (2006). Functional delivery of a cytosolic tRNA into mutant mitochondria of human cells. Science 314: 471-474.